CCR6 (chemokine (C-C motif) receptor 6)
Signalling relations curated in SPIKE. Organism: Homo sapiens.

- Member of: Rhodopsin-gamma (family)